MNXR112528: PFK adp

Reaction: beta-D-fructose 6-phosphate + ADP = beta-D-fructose 1,6-bisphosphate + H(+) + AMP
Mass and charge balanced.
Compounds:
- beta-D-fructose 6-phosphate (MNXM1107898; chebi:57634), C6H11O9P, charge -2, SMILES O=P([O-])([O-])OC[C@H]1O[C@](O)(CO)[C@@H](O)[C@@H]1O
- ADP (MNXM40333; chebi:456216), C10H12N5O10P2, charge -3, SMILES NC1=NC=NC2=C1N=CN2[C@@H]1O[C@H](COP(=O)([O-])OP(=O)([O-])[O-])[C@@H](O)[C@H]1O
- beta-D-fructose 1,6-bisphosphate (MNXM1364229; chebi:32966), C6H10O12P2, charge -4, SMILES O=P([O-])([O-])OC[C@H]1O[C@](O)(COP(=O)([O-])[O-])[C@@H](O)[C@@H]1O
- H(+) (MNXM1; mnx:PROTON), H, charge 1, SMILES [H+]
- AMP (MNXM728294; chebi:456215), C10H12N5O7P, charge -2, SMILES NC1=NC=NC2=C1N=CN2[C@@H]1O[C@H](COP(=O)([O-])[O-])[C@@H](O)[C@H]1O
EC numbers: 2.7.1.146 (ADP-specific phosphofructokinase)

The same reaction in each source database:
- BiGG PFK_adp (PFK adp): AMP C10H12N5O7P + D-Fructose 1,6-bisphosphate + H+ = ADP C10H12N5O10P2 + D-Fructose 6-phosphate
- KEGG R05805 (ADP:D-fructose-6-phosphate 1-phosphotransferase): ADP + D-Fructose 6-phosphate <=> AMP + D-Fructose 1,6-bisphosphate
- KEGG R09084 (ADP:D-fructose-6-phosphate 1-phosphotransferase): beta-D-Fructose 6-phosphate + ADP <=> beta-D-Fructose 1,6-bisphosphate + AMP
- MetaCyc R302-RXN: beta-D-fructofuranose 6-phosphate + ADP <=> H+ + beta-D-fructofuranose 1,6-bisphosphate + AMP
- Rhea 20105: beta-D-fructose 6-phosphate + ADP = beta-D-fructose 1,6-bisphosphate + AMP + H(+)
- ModelSEED rxn04043 (ADP:D-fructose-6-phosphate 1-phosphotransferase; ADP-specific phosphofructokinase; R05805): ADP + D-fructose-6-phosphate = AMP + 2 H+ + D-fructose-1,6-bisphosphate
- ModelSEED rxn15952 (ADP:D-fructose-6-phosphate 1-phosphotransferase; ADP-6-phosphofructokinase, ADP-dependent phosphofructokinase; ADP-specific phosphofructokinase; R09084): ADP + beta-D-Fructose 6-phosphate = AMP + 2 H+ + beta-D-Fructose 1,6-bisphosphate
